LINC complex, quiescent cells
Homo sapiens, CORUM

In quiescent cells LINC selectively interacts with p130 and E2F4. This association is lost during S-phase.

Functions: G2/M transition of mitotic cell cycle; nucleus; positive regulation of DNA-templated transcription
Cell line: T98G cells
Purification: anti bait coimmunoprecipitation
Reference: PMID 17671431

Subunits (7):
- E2F4 (E2F transcription factor 4): Transcription factor E2F4
- LIN37 (lin-37 DREAM MuvB core complex component): Protein lin-37 homolog
- LIN52 (lin-52 DREAM MuvB core complex component): Protein lin-52 homolog
- LIN54 (lin-54 DREAM MuvB core complex component): Protein lin-54 homolog
- LIN9 (lin-9 DREAM MuvB core complex component): Protein lin-9 homolog
- RBBP4 (RB binding protein 4, chromatin remodeling factor): Histone-binding protein RBBP4
- RBL2 (RB transcriptional corepressor like 2): Retinoblastoma-like protein 2
